# (-)-Camphene
KEGG compound C06305
Also called: (-)-Comphene

Properties:
- Formula: C10H16
- Exact mass: 136.1252
- Mol weight: 136.23

Reactions:
- Geranyl diphosphate <=> (-)-Camphene + Diphosphate (R09972, EC 4.2.3.117)

Pathways:
- Monoterpenoid biosynthesis (map00902)
- Metabolic pathways (map01100)

Classification:
- Lipids > PR  Prenol lipids > PR01 Isoprenoids > PR0102 C10 isoprenoids (monoterpenes) > PR010212 Bicyclic monoterpenoids
- Phytochemical compounds > Terpenoids > Monoterpenoids (C10) > Cyclic monoterpenes
- Secondary metabolites in pathway maps [br08011.html] > Biosynthetic pathways and modules of secondary metabolites

Cross-references:
- PubChem: 8541
- KNApSAcK: C00003029
- NIKKAJI: J39.022D
